# ribonuclease T1
EC 4.6.1.24
Class: Lyases > Phosphorus-oxygen lyases > Phosphorus-oxygen lyases (only sub-subclass identified to date)
Systematic name: [RNA]-guanosine 5'-hydroxy-ribonucleotide-3'-[RNA fragment]-lyase (cyclicizing; [RNA fragment]-3'-guanosine-2',3'-cyclophosphate-forming and hydrolysing)
Also called: barnase; bacterial ribonuclease Sa; guanyloribonuclease; Aspergillus oryzae ribonuclease; RNase N1; RNase N2; ribonuclease N3; ribonuclease U1; ribonuclease F1; ribonuclease Ch; ribonuclease PP1; ribonuclease SA; RNase F1; ribonuclease C2; binase; RNase Sa; guanyl-specific RNase; RNase G; RNase T1; ribonuclease guaninenucleotido-2'-transferase (cyclizing); ribonuclease N1

[Reaction]
  [RNA] containing guanosine + H2O = an [RNA fragment]-3'-guanosine-3'-phosphate + a 5'-hydroxy-ribonucleotide-3'-[RNA fragment] (overall reaction)
  (1a) [RNA] containing guanosine = [RNA fragment]-3'-guanosine-2',3'-cyclophosphate + a 5'-hydroxy-ribonucleotide-3'-[RNA fragment]
  (1b) [RNA fragment]-3'-guanosine-2',3'-cyclophosphate + H2O = [RNA fragment]-3'-guanosine-3'-phosphate

[Substrates]
  [RNA] containing guanosine; H2O; [RNA fragment]-3'-guanosine-2',3'-cyclophosphate

[Products]
  [RNA fragment]-3'-guanosine-3'-phosphate; 5'-hydroxy-ribonucleotide-3'-[RNA fragment]; [RNA fragment]-3'-guanosine-2',3'-cyclophosphate

[Comment]
  A family of related enzymes found in some fungi and bacteria. The enzyme is specific for cleavage at the 3'-phosphate group of guanosine in single stranded RNA, and catalyses a two-stage endonucleolytic cleavage. The first reaction produces 5'-hydroxy-phosphooligonucletides and 3'-phosphooligonucleotides ending in Gp with 2',3'-cyclic phosphodiester, which are released from the enzyme. The enzyme then hydrolyses these cyclic compounds in a second reaction that takes place only when all the susceptible 3',5'-phosphodiester bonds have been cyclised. The second reaction is a reversal of the first reaction using the hydroxyl group of water instead of the 5'-hydroxyl group of ribose. The overall process is that of a phosphorus-oxygen lyase followed by hydrolysis to form the 3'-nucleotides.

[Orthologs]
  ribonuclease T1 (rnaSA, K01167)

[History]
  EC 4.6.1.24 created 1961 as EC 3.1.4.8, transferred 1965 to EC 2.7.7.26, reinstated 1972 as EC 3.1.4.8, transferred 1978 to EC 3.1.27.3, transferred 2020 to EC 4.6.1.24

[References]
  Takahashi K. The structure and function of ribonuclease T1. I. Chromatographic purification and properties of ribonuclease T1. J Biochem (Tokyo) 49:1-8 (1961)
  Kasai K et al. Purification and crystallization of ribonuclease N1 from Neurospora crassa. J Biochem (Tokyo) 66:389-96 (1969) PMID:5348588
  Loverix S et al. Reconsidering the energetics of ribonuclease catalysed RNA hydrolysis. Eur J Biochem 257:286-90 (1998) PMID:9799130
